A KEGG ortholog group

[Functional classification]
- KEGG Orthology (KO) > Not Included in Pathway or Brite > Unclassified: signaling and cellular processes > Cell growth

This ortholog is stage II sporulation protein SA.
KEGG ortholog K06388
Symbol: spoIISA

[Genes in model organisms]
- Bacillus subtilis subsp. subtilis 168: spoIISA

[References]
- Adler E et al. Bacillus subtilis locus encoding a killer protein and its antidote. J Bacteriol 183:3574-81 (2001) doi:10.1128/JB.183.12.3574-3581.2001
